RHEA:25164: butanoyl-CoA + A = (2E)-butenoyl-CoA + AH2

Left side:
- butanoyl-CoA [butyryl-CoA(4−)]: CHEBI:57371; formula C25H38N7O17P3S, charge -4; SMILES CCCC(=O)SCCNC(=O)CCNC(=O)[C@H](O)C(C)(C)COP(=O)([O-])OP(=O)([O-])OC[C@H]1O[C@@H](n2cnc3c(N)ncnc32)[C@H](O)[C@@H]1OP(=O)([O-])[O-]
- A [hydrogen acceptor]: CHEBI:13193; formula R, charge 0; SMILES *
Right side:
- (2E)-butenoyl-CoA [crotonoyl-CoA(4−)]: CHEBI:57332; formula C25H36N7O17P3S, charge -4; SMILES C/C=C/C(=O)SCCNC(=O)CCNC(=O)[C@H](O)C(C)(C)COP(=O)([O-])OP(=O)([O-])OC[C@H]1O[C@@H](n2cnc3c(N)ncnc32)[C@H](O)[C@@H]1OP(=O)([O-])[O-]
- AH2 [hydrogen donor]: CHEBI:17499; formula H2R, charge 0; SMILES [H]*[H]
Reaction SMILES (left to right): CCCC(=O)SCCNC(=O)CCNC(=O)[C@H](O)C(C)(C)COP(=O)([O-])OP(=O)([O-])OC[C@H]1O[C@@H](N2C=NC3=C2N=CN=C3N)[C@H](O)[C@@H]1OP(=O)([O-])[O-].*>>C/C=C/C(=O)SCCNC(=O)CCNC(=O)[C@H](O)C(C)(C)COP(=O)([O-])OP(=O)([O-])OC[C@H]1O[C@@H](N2C=NC3=C2N=CN=C3N)[C@H](O)[C@@H]1OP(=O)([O-])[O-].[H]*[H]
Status: approved, chemically balanced.
Cross-references: KEGG R01178
Comment: Parent reaction
General form of 5 reaction(s):
- butanoyl-CoA + oxidized [electron-transfer flavoprotein] + H(+) = (2E)-butenoyl-CoA + reduced [electron-transfer flavoprotein] (RHEA:24004)
- butanoyl-CoA + NADP(+) = (2E)-butenoyl-CoA + NADPH + H(+) (RHEA:27906)
- butanoyl-CoA + FAD + H(+) = (2E)-butenoyl-CoA + FADH2 (RHEA:30731)
- butanoyl-CoA + O2 = (2E)-butenoyl-CoA + H2O2 (RHEA:41964)
- butanoyl-CoA + NAD(+) = (2E)-butenoyl-CoA + NADH + H(+) (RHEA:52572)
